Candidate Homo sapiens genes, from OCR of the figure and alias matching: HSF1, SIRT1, ADCY9, ADCY5, ACACA, HSD17B6, ADCY10, ADCY6, ADCY1, ADCY4, ADCY7, ADCY8, ADCY2, ADCY3

Caption: The mammalian heat shock response stress responsive signaling pathway matches proteostasis network capacity with demand in the cytosol. The heat shock response is turned on by Hsp90 being recruited away from the transcription factor HSF1 to deal with aggregation and/or misfolding. This allows the HSF1 transcription factor to trimerize and be phosphorylated, which initiates transcription of genes harboring the heat shock response element (HSE). Phosphatases and acetyl transferase enzymes negatively regulate the heat shock response, as does Hsp90 expression that rebinds HSF1.
Paper: Chemical and Biological Approaches for Adapting Proteostasis to Ameliorate Protein Misfolding and Aggregation Diseases–Progress and Prognosis. Susan L. Lindquist, et al. Cold Spring Harb Perspect Biol. 2011 Dec;3(12):a004507. PMC3225948, Figure 4
Pathway figure: Mammalian heat shock response stress responsive signaling pathway matches proteostasis network capacity with demand in the cytosol
